Target: ZSCAN10
Organism: Homo sapiens
Identifier: Q96SZ4
Protein name: Zinc finger and SCAN domain-containing protein 10

Regulation collected from pathway and interaction resources:
- FOXP3 (Forkhead box protein P3) regulates transcription of ZSCAN10 [HTRIdb; PMID 20554955]
- POU5F1 (POU domain, class 5, transcription factor 1) induces transcription of ZSCAN10 [Pavlidis2021; PMID 17344211]
- SOX2 (Transcription factor SOX-2) induces transcription of ZSCAN10 [Pavlidis2021, TFactS; PMID 17344211]
- ZSCAN10 (Zinc finger and SCAN domain-containing protein 10) induces transcription of ZSCAN10 [NTNU.Curated; PMID 17628018]

Intercellular roles and location: intracellular